# BR6OX1, brassinosteroid-6-oxidase 1 (Arabidopsis thaliana)

Lipid-related gene in the LIPID MAPS Proteome Database (LMP010078). Gene ID 833889. UniProt Q9FMA5.

Synonyms: ATBR6OX; BR6OX; BR6OX1; BRASSINOSTEROID-6-OXIDASE; brassinosteroid-6-oxidase 1; CYP85A1; K15E6.150; K15E6_150
Alternate names: brassinosteroid-6-oxidase 1
EC Number: 1.14.-.-